Protoporphyrin-IX biosynthesis in Prochlorococcus marinus subsp. pastoris (strain CCMP1986 / NIES-2087 / MED4)

Class: Porphyrin-containing compound metabolism

Sub-pathway: 5-aminolevulinate from L-glutamyl-tRNA(Glu)
Step 1 of 2: Glutamyl-tRNA reductase, gene hemA (PMM0768), UniProt Q7V1T7, EC 1.2.1.70
  (S)-4-amino-5-oxopentanoate + tRNA(Glu) + NADP(+) = L-glutamyl-tRNA(Glu) + NADPH + H(+) [RHEA:12344]
  Function: Catalyzes the NADPH-dependent reduction of glutamyl-tRNA(Glu) to glutamate 1-semialdehyde (GSA).
  Evidence for the pathway: by sequence model
Step 2 of 2: Glutamate-1-semialdehyde 2,1-aminomutase, gene hemL (PMM0483), UniProt Q7V2J3, EC 5.4.3.8
  (S)-4-amino-5-oxopentanoate = 5-aminolevulinate [RHEA:14265]
  Cofactors: pyridoxal 5'-phosphate
  Location: Cytoplasm
  Evidence for the pathway: by sequence model

Sub-pathway: coproporphyrinogen-III from 5-aminolevulinate
Step 2 of 4: Porphobilinogen deaminase, gene hemC (PMM0495), UniProt Q7V2I1, EC 2.5.1.61
  4 porphobilinogen + H2O = hydroxymethylbilane + 4 NH4(+) [RHEA:13185]
  Cofactors: dipyrromethane
  Function: Tetrapolymerization of the monopyrrole PBG into the hydroxymethylbilane pre-uroporphyrinogen in several discrete steps.
  Evidence for the pathway: by sequence model
Step 4 of 4: Uroporphyrinogen decarboxylase, gene hemE (PMM0583), UniProt Q7V2A0, EC 4.1.1.37
  uroporphyrinogen III + 4 H(+) = coproporphyrinogen III + 4 CO2 [RHEA:19865]
  Location: Cytoplasm
  Function: Catalyzes the decarboxylation of four acetate groups of uroporphyrinogen-III to yield coproporphyrinogen-III.
  Evidence for the pathway: by sequence model

Sub-pathway: protoporphyrinogen-IX from coproporphyrinogen-III (O2 route)
Step 1 of 1: Oxygen-dependent coproporphyrinogen-III oxidase, gene hemF (PMM1582), UniProt Q7UZS3, EC 1.3.3.3
  coproporphyrinogen III + O2 + 2 H(+) = protoporphyrinogen IX + 2 CO2 + 2 H2O [RHEA:18257]
  Cofactors: a divalent metal cation
  Location: Cytoplasm
  Function: Involved in the heme and chlorophyll biosynthesis. Catalyzes the aerobic oxidative decarboxylation of propionate groups of rings A and B of coproporphyrinogen-III to yield the vinyl groups in protoporphyrinogen-IX.
  Evidence for the pathway: by sequence model
